Glucose metabolism-Ca2+ interplay
The Two-Way Relationship Between Calcium and Metabolism in Cancer. Camille Dejos, et al. Front Cell Dev Biol. 2020;8:573747. PMC7691323, F1

Overview of glucose metabolism-Ca2+ interplay. (A) The GLUT family transporters transfer glucose into cells, where it is converted to pyruvate though the glycolytic pathway. The rate-limiting glycolytic enzyme HK generates G6P, which inhibits ER Ca2+ uptake by binding SERCA. In the final step of glycolysis, PKM2 converts PEP into pyruvate, generating ATP. PEP inhibits SERCA, while ATP regulates the activity of PMCA. HK2 at MAMs modulates Ca2+ flux from the ER into mitochondria through IP3R to prevent mitochondrial Ca2+ overload-induced cell death. (B) The ER luminal enzyme H6PD catalyzes the first two reactions of the oxidative branch of the PPP. The conversion of G6P into 6-phosphogluconate (6PG) generates NADPH, which is used as a cofactor by several ER-reducing enzymes. By regulating the ER redox state, H6PD modulates the activity of several proteins, including SERCA and IP3R. The glycolytic intermediate fructose 6-phosphate (F6P) can enter the HBP to generate UDP-GlcNAc through a series of reactions requiring glutamine. UDP-GlcNAc modifies the activity of several Ca2+ transporters and regulatory proteins by O-GlcNAcylating serine and threonine residues.

Possible Mus musculus genes, matched automatically to the figure's text: Hk, Hk2, H6pd
